OptFlux repository model iCM925: Purine metabolism /// Sulfur metabolism
Organism: an organism that the file does not name
2 reactions and 2 genes.

reaction | equation | compartment | EC | gene rule | PMID
SADT: Sulfate adenylyltransferase | atp + h + so4 => aps + ppi | cytoplasm | 2.7.7.4 | Cbei_4186 or Cbei_4187 | -
ADSK: Adenylyl-sulfate kinase | aps + atp => adp + h + paps | cytoplasm | 2.7.1.25 | Cbei_4186 | -

Genes: Cbei_4186, Cbei_4187